CLDND2 (Homo sapiens): relations recorded in Comparative Toxicogenomics Database
This database curates links between chemicals and genes. Its gene-to-gene pairs are inferred by rule, often only because both genes are linked to the same chemical, so the cited papers may not show a direct effect.

CLDND2 has its expression controlled by INS [PMID 28628672].
CLDND2 is affected by 3-isobutyl-1-methyl-7H-xanthine [PMID 28628672]; 4,4'-sulfonyldiphenol [PMID 28628672, 30616060]; CGP 52608 [PMID 28238834]; Lactic Acid [PMID 30851411]; N(alpha)-methyl-L-tryptophan [PMID 31054353]; atrazine [PMID 22378314]; benzo[a]pyrene [PMID 27901495]; bisphenol F [PMID 28628672]; dexamethasone [PMID 28628672]; indometacin [PMID 28628672]; kojic acid [PMID 16595896]; paracetamol [PMID 29067470]; silicon dioxide [PMID 25895662]; testosterone [PMID 33359661]; valproic acid [PMID 23179753, 29154799].
CLDND2 is in a complex with RORA.